Curated chemical-gene interactions, Comparative Toxicogenomics Database
Organism: Mus musculus

The compound results in decreased expression of mRNA:
- Adgre1, Cyp3a11, Srebf1 (PMID 32905826)

The compound results in increased expression of mRNA:
- Gclc, Hmox1 (PMID 31697998)

The compound results in decreased expression of protein:
- Bax (PMID 31697998)

The compound results in increased expression of protein:
- Nfe2l2 (PMID 31697998)

The compound results in increased phosphorylation of protein:
- Prkaa1 (PMID 31697998)

The compound results in decreased phosphorylation of protein:
- Tbk1 (PMID 31697998)

Interactions in context:
- the compound inhibits the reaction [Palmitic Acid results in increased expression of ACACA mRNA] (PMID 32905826)
- the compound inhibits the reaction [Palmitic Acid results in increased expression of ADGRE1 mRNA] (PMID 32905826)
- the compound affects the reaction [Palmitic Acid affects the expression of ARG1 mRNA] (PMID 32905826)
- the compound inhibits the reaction [Palmitic Acid results in decreased expression of ARG1 protein] (PMID 32905826)
- the compound inhibits the reaction [Acetaminophen results in increased expression of BAX protein] (PMID 31697998)
- the compound inhibits the reaction [Palmitic Acid results in increased expression of BAX protein] (PMID 32905826)
- the compound inhibits the reaction [Acetaminophen results in decreased expression of BCL2 protein] (PMID 31697998)
- the compound inhibits the reaction [Palmitic Acid results in decreased expression of BCL2 protein] (PMID 32905826)
- the compound inhibits the reaction [Palmitic Acid results in increased cleavage of CASP3 protein] (PMID 32905826)
- the compound inhibits the reaction [Acetaminophen results in increased expression of CCL2 mRNA] (PMID 31697998)
- the compound inhibits the reaction [Palmitic Acid results in increased expression of CD14 mRNA] (PMID 32905826)
- the compound inhibits the reaction [Palmitic Acid results in increased expression of CD68 mRNA] (PMID 32905826)
- the compound inhibits the reaction [Palmitic Acid results in decreased expression of CPT1A mRNA] (PMID 32905826)
- the compound inhibits the reaction [Acetaminophen results in increased expression of CXCL1 mRNA] (PMID 31697998)
- the compound inhibits the reaction [Acetaminophen results in increased expression of CXCL2 mRNA] (PMID 31697998)
- the compound inhibits the reaction [Palmitic Acid results in increased expression of CYP2E1 mRNA] (PMID 32905826)
- the compound inhibits the reaction [Palmitic Acid results in increased expression of CYP2E1 protein] (PMID 32905826)
- the compound inhibits the reaction [Palmitic Acid results in increased expression of DGAT1 mRNA] (PMID 32905826)
- the compound inhibits the reaction [Palmitic Acid results in increased expression of FASN mRNA] (PMID 32905826)
- [Acetaminophen co-treated with the compound] affects the expression of GCLC mRNA (PMID 31697998)
- [Acetaminophen co-treated with the compound co-treated with dorsomorphin] affects the expression of GCLC mRNA (PMID 31697998)
- [Acetaminophen co-treated with the compound co-treated with dorsomorphin] affects the expression of GCLM mRNA (PMID 31697998)
- the compound inhibits the reaction [Acetaminophen results in increased expression of GPT protein] (PMID 31697998)
- dorsomorphin inhibits the reaction [the compound inhibits the reaction [Acetaminophen results in increased expression of GPT protein]] (PMID 31697998)
- [the compound co-treated with Acetaminophen] results in increased expression of HMOX1 mRNA (PMID 31697998)
- [the compound co-treated with Palmitic Acid] results in increased expression of HMOX1 mRNA (PMID 32905826)
- the compound promotes the reaction [Acetaminophen results in increased expression of HMOX1 protein] (PMID 31697998)
- dorsomorphin inhibits the reaction [[the compound co-treated with Acetaminophen] results in increased expression of HMOX1 mRNA] (PMID 31697998)
- the compound inhibits the reaction [Palmitic Acid results in increased expression of IFNB1 mRNA] (PMID 32905826)
- the compound inhibits the reaction [Paraquat results in increased secretion of IFNB1 protein] (PMID 32763286)
- the compound inhibits the reaction [Acetaminophen results in increased phosphorylation of IKBKE protein] (PMID 31697998)
- the compound inhibits the reaction [Palmitic Acid results in increased phosphorylation of IKBKE protein] (PMID 32905826)
- the compound affects the reaction [Palmitic Acid affects the expression of IL10 mRNA] (PMID 32905826)
- the compound inhibits the reaction [Palmitic Acid results in decreased expression of IL10 protein] (PMID 32905826)
- the compound inhibits the reaction [Acetaminophen results in increased expression of IL1B mRNA] (PMID 31697998)
- the compound inhibits the reaction [Palmitic Acid results in increased expression of IL1B mRNA] (PMID 32905826)
- the compound inhibits the reaction [Palmitic Acid results in increased secretion of IL1B protein] (PMID 32905826)
- the compound inhibits the reaction [Paraquat results in increased secretion of IL1B protein] (PMID 32763286)
- the compound inhibits the reaction [Acetaminophen results in increased expression of IL6 mRNA] (PMID 31697998)
- the compound inhibits the reaction [Palmitic Acid results in increased expression of IL6 mRNA] (PMID 32905826)
- the compound inhibits the reaction [Palmitic Acid results in increased secretion of IL6 protein] (PMID 32905826)
- the compound inhibits the reaction [Palmitic Acid results in increased phosphorylation of IRF3 protein] (PMID 32905826)
- the compound inhibits the reaction [Paraquat affects the localization of IRF3 protein] (PMID 32763286)
- [Acetaminophen co-treated with the compound] results in increased expression of NFE2L2 protein (PMID 31697998)
- the compound inhibits the reaction [Acetaminophen results in decreased expression of NFE2L2 protein] (PMID 31697998)
- dorsomorphin inhibits the reaction [the compound inhibits the reaction [Acetaminophen results in decreased expression of NFE2L2 protein]] (PMID 31697998)
- the compound inhibits the reaction [Palmitic Acid results in increased expression of NOS2 mRNA] (PMID 32905826)
- the compound inhibits the reaction [Palmitic Acid results in increased expression of NOS2 protein] (PMID 32905826)
- mifobate inhibits the reaction [the compound inhibits the reaction [Palmitic Acid results in increased expression of NOS2 mRNA]] (PMID 32905826)
- dorsomorphin inhibits the reaction [[Acetaminophen co-treated with the compound] affects the expression of NQO1 mRNA] (PMID 31697998)
- the compound inhibits the reaction [Palmitic Acid results in decreased expression of PPARA mRNA] (PMID 32905826)
- the compound inhibits the reaction [Palmitic Acid results in decreased expression of PPARA protein] (PMID 32905826)
- the compound promotes the reaction [Palmitic Acid results in increased expression of PPARA protein] (PMID 32905826)
- [Acetaminophen co-treated with the compound] results in increased phosphorylation of PRKAA1 protein (PMID 31697998)
- the compound inhibits the reaction [Acetaminophen results in decreased phosphorylation of PRKAA1 protein] (PMID 31697998)
- dorsomorphin inhibits the reaction [the compound inhibits the reaction [Acetaminophen results in decreased phosphorylation of PRKAA1 protein]] (PMID 31697998)
- the compound inhibits the reaction [Acetaminophen results in increased phosphorylation of RELA protein] (PMID 31697998)
- the compound inhibits the reaction [Paraquat affects the localization of RELA protein] (PMID 32763286)
- the compound inhibits the reaction [Palmitic Acid results in increased expression of SREBF1 mRNA] (PMID 32905826)
- the compound inhibits the reaction [Acetaminophen results in increased phosphorylation of TBK1 protein] (PMID 31697998)
- the compound inhibits the reaction [Palmitic Acid results in increased phosphorylation of TBK1 protein] (PMID 32905826)
- the compound inhibits the reaction [Paraquat results in increased phosphorylation of TBK1 protein] (PMID 32763286)
- the compound inhibits the reaction [Acetaminophen results in increased expression of TNF mRNA] (PMID 31697998)
- the compound inhibits the reaction [Palmitic Acid results in increased expression of TNF mRNA] (PMID 32905826)
- the compound inhibits the reaction [Palmitic Acid results in increased secretion of TNF protein] (PMID 32905826)

Effects on cell and tissue processes:
- the compound inhibits the reaction [Acetaminophen results in increased apoptotic process], in Liver, Hepatocytes (PMID 31697998)
- the compound inhibits the reaction [Acetaminophen results in decreased cellular metabolic process], in Hepatocytes, Cells, Cultured (PMID 31697998)
- [the compound co-treated with Acetaminophen] affects glutathione biosynthetic process, in Hepatocytes, Cells, Cultured (PMID 31697998)
- [[the compound co-treated with Acetaminophen] affects glutathione biosynthetic process] which affects the abundance of Glutathione, in Hepatocytes, Cells, Cultured (PMID 31697998)
- [the compound co-treated with Acetaminophen] results in increased glutathione biosynthetic process, in Liver (PMID 31697998)
- [[the compound co-treated with Acetaminophen] results in increased glutathione biosynthetic process] which results in increased abundance of Glutathione, in Liver (PMID 31697998)
- [the compound co-treated with Acetaminophen] affects lipid catabolic process, in Hepatocytes, Cells, Cultured (PMID 31697998)
- [[the compound co-treated with Acetaminophen] affects lipid catabolic process] which affects the abundance of Malondialdehyde, in Hepatocytes, Cells, Cultured (PMID 31697998)
- the compound inhibits the reaction [[Acetaminophen results in increased lipid catabolic process] which results in increased abundance of Malondialdehyde], in Liver (PMID 31697998)
- the compound inhibits the reaction [[Palmitic Acid affects lipid catabolic process] which results in increased abundance of Malondialdehyde], in Hepatocytes, Cells, Cultured (PMID 32905826)
- dorsomorphin inhibits the reaction [the compound inhibits the reaction [[Acetaminophen results in increased lipid catabolic process] which results in increased abundance of Malondialdehyde]], in Liver (PMID 31697998)
- the compound inhibits the reaction [Palmitic Acid results in increased lipid droplet formation], in Hepatocytes, Cells, Cultured (PMID 32905826)
- the compound inhibits the reaction [Palmitic Acid results in increased natural killer cell activation], in Killer Cells, Natural, Cells, Cultured (PMID 32905826)
- the compound inhibits the reaction [Acetaminophen results in increased neutrophil migration], in Liver (PMID 31697998)
- the compound inhibits the reaction [[Paraquat affects protein import into nucleus] which results in increased import of IRF3 protein], in Lung (PMID 32763286)
- the compound inhibits the reaction [[Paraquat affects protein import into nucleus] which results in increased import of IRF3 protein], in RAW 264.7 Cells (PMID 32763286)
- the compound inhibits the reaction [[Paraquat affects protein import into nucleus] which results in increased import of RELA protein], in Lung (PMID 32763286)
- the compound inhibits the reaction [[Paraquat affects protein import into nucleus] which results in increased import of RELA protein], in RAW 264.7 Cells (PMID 32763286)
- the compound inhibits the reaction [[Paraquat affects reactive oxygen species metabolic process] which results in increased abundance of Reactive Oxygen Species], in Lung (PMID 32763286)
- the compound inhibits the reaction [[Paraquat affects reactive oxygen species metabolic process] which results in increased abundance of Reactive Oxygen Species], in RAW 264.7 Cells (PMID 32763286)
- the compound inhibits the reaction [[Palmitic Acid affects triglyceride metabolic process] which results in increased abundance of Triglycerides], in Hepatocytes, Cells, Cultured (PMID 32905826)

Compound: amlexanox (MeSH C045742)
